Tetrahydrofolate interconversion in Trichormus variabilis (strain ATCC 29413 / PCC 7937) (Anabaena variabilis)

Class: One-carbon metabolism

Member: Bifunctional protein FolD, gene folD (Ava_2703), UniProt Q3M9M0, EC 1.5.1.5, 3.5.4.9
  (6R)-5,10-methylene-5,6,7,8-tetrahydrofolate + NADP(+) = (6R)-5,10-methenyltetrahydrofolate + NADPH [RHEA:22812]
  (6R)-5,10-methenyltetrahydrofolate + H2O = (6R)-10-formyltetrahydrofolate + H(+) [RHEA:23700]
  Evidence for the pathway: by sequence model
Member: Serine hydroxymethyltransferase, gene glyA (Ava_2076), UniProt Q3MBD8, EC 2.1.2.1
  (6R)-5,10-methylene-5,6,7,8-tetrahydrofolate + glycine + H2O = (6S)-5,6,7,8-tetrahydrofolate + L-serine [RHEA:15481]
  Cofactors: pyridoxal 5'-phosphate
  Location: Cytoplasm
  Function: Catalyzes the reversible interconversion of serine and glycine with tetrahydrofolate (THF) serving as the one-carbon carrier. This reaction serves as the major source of one-carbon groups required for the biosynthesis of purines, thymidylate, methionine, and other important biomolecules. Also exhibits THF-independent aldolase activity toward beta-hydroxyamino acids, producing glycine and aldehydes, via a retro-aldol mechanism.
  Evidence for the pathway: by sequence model
